MNXR108424: S-adenosyl-L-methionine:mRNA (2'-O-methyladenosine-N6-)-methyltransferase

Reaction: S-adenosyl-L-homocysteine (MNXM1102167) + H(+) (MNXM1) + m(7)G(5')pppm(6)Am (MNXM739979) = S-adenosyl-L-methionine (MNXM1363767) + m(7)G(5')pppAm (MNXM739976)
Mass and charge balanced.
Compounds:
- S-adenosyl-L-homocysteine (MNXM1102167; chebi:57856), C14H20N6O5S, charge 0, SMILES NC1=NC=NC2=C1N=CN2[C@@H]1O[C@H](CSCC[C@H]([NH3+])C(=O)[O-])[C@@H](O)[C@H]1O
- H(+) (MNXM1; mnx:PROTON), H, charge 1, SMILES [H+]
- m(7)G(5')pppm(6)Am (MNXM739979; chebi:17894), C33H45N10O29P5*2, charge -4, SMILES [*][C@@H]1O[C@H](COP(=O)([O-])O[C@H]2[C@@H](O)[C@H]([*])O[C@@H]2COP(=O)([O-])O[C@H]2[C@@H](OC)[C@H](N3C=NC4=C3N=CN=C4NC)O[C@@H]2COP(=O)([O-])OP(=O)([O-])OP(=O)([O-])OC[C@H]2O[C@@H](N3C=[N+](C)C4=C3N=C(N)NC4=O)[C@H](O)[C@@H]2O)[C@@H](O)[C@H]1O
- S-adenosyl-L-methionine (MNXM1363767; chebi:59789), C15H23N6O5S, charge 1, SMILES C[S+](CC[C@H]([NH3+])C(=O)[O-])C[C@H]1O[C@@H](N2C=NC3=C2N=CN=C3N)[C@H](O)[C@@H]1O
- m(7)G(5')pppAm (MNXM739976; chebi:17851), C32H43N10O29P5*2, charge -4, SMILES [*][C@@H]1O[C@H](COP(=O)([O-])O[C@H]2[C@@H](O)[C@H]([*])O[C@@H]2COP(=O)([O-])O[C@H]2[C@@H](OC)[C@H](N3C=NC4=C3N=CN=C4N)O[C@@H]2COP(=O)([O-])OP(=O)([O-])OP(=O)([O-])OC[C@H]2O[C@@H](N3C=[N+](C)C4=C3N=C(N)NC4=O)[C@H](O)[C@@H]2O)[C@@H](O)[C@H]1O
EC numbers: 2.1.1.62 (mRNA (2'-O-methyladenosine-N(6)-)-methyltransferase)

The same reaction in each source database:
- KEGG R03788 (S-adenosyl-L-methionine:mRNA (2'-O-methyladenosine-N6-)-methyltransferase): S-Adenosyl-L-methionine + m7G(5')pppAm-mRNA <=> S-Adenosyl-L-homocysteine + m7G(5')pppm6Am-mRNA
